Phosphorylated high-osmolarity-induced transcription protein 1 HOT1 (High-osmolarity-induced transcription protein 1 HOT1, HOT1, UniProt Q03213)

Organism: Saccharomyces cerevisiae S288C
Modifications: Phosphate on HOT1

Regulation:
Mitogen-activated protein kinase HOG1 activates (+) Phosphorylated high-osmolarity-induced transcription protein 1 HOT1

Function:
Transcription factor for glycerol biosynthetic genes; required for the transient induction of glycerol biosynthetic genes GPD1 and GPP2 in response to high osmolarity; targets Hog1p to osmostress responsive promoters; has similarity to Msn1p and Gcr1p. - Yeast Genome